Curated chemical-gene interactions, Comparative Toxicogenomics Database
Organism: Mus musculus

The compound results in increased activity of protein:
- Cat, Sod1 (PMID 20882408)

Interactions in context:
- the compound affects the reaction [[Streptozocin co-treated with [APOE protein affects the susceptibility to Dietary Fats]] affects the expression of ACACA mRNA] (PMID 39047806)
- the compound inhibits the reaction [Palmitic Acid results in decreased expression of ACSL4 protein] (PMID 39047806)
- the compound affects the reaction [[Streptozocin co-treated with [APOE protein affects the susceptibility to Dietary Fats]] affects the expression of ACTA2 mRNA] (PMID 39047806)
- the compound affects the reaction [[Streptozocin co-treated with [APOE protein affects the susceptibility to Dietary Fats]] affects the expression of ADGRE1 mRNA] (PMID 39047806)
- the compound affects the reaction [[Streptozocin co-treated with [APOE protein affects the susceptibility to Dietary Fats]] affects the expression of CCL2 mRNA] (PMID 39047806)
- the compound affects the reaction [[Streptozocin co-treated with [APOE protein affects the susceptibility to Dietary Fats]] affects the expression of CD36 mRNA] (PMID 39047806)
- the compound affects the reaction [[Streptozocin co-treated with [APOE protein affects the susceptibility to Dietary Fats]] affects the expression of CD68 mRNA] (PMID 39047806)
- the compound affects the reaction [[Streptozocin co-treated with [APOE protein affects the susceptibility to Dietary Fats]] affects the expression of COL3A1 mRNA] (PMID 39047806)
- the compound affects the reaction [[Streptozocin co-treated with [APOE protein affects the susceptibility to Dietary Fats]] affects the expression of CPT1A protein] (PMID 39047806)
- the compound affects the reaction [[Streptozocin co-treated with [APOE protein affects the susceptibility to Dietary Fats]] affects the expression of FASN mRNA] (PMID 39047806)
- the compound affects the reaction [[Streptozocin co-treated with [APOE protein affects the susceptibility to Dietary Fats]] affects the expression of GPT protein] (PMID 39047806)
- the compound affects the reaction [[Streptozocin co-treated with [APOE protein affects the susceptibility to Dietary Fats]] affects the expression of IGFBP1 mRNA] (PMID 39047806)
- the compound affects the reaction [[Streptozocin co-treated with [APOE protein affects the susceptibility to Dietary Fats]] affects the expression of IGFBP1 protein] (PMID 39047806)
- the compound affects the reaction [[Streptozocin co-treated with [APOE protein affects the susceptibility to Dietary Fats]] affects the expression of IL6 mRNA] (PMID 39047806)
- the compound affects the reaction [[Streptozocin co-treated with [APOE protein affects the susceptibility to Dietary Fats]] affects the expression of LPL mRNA] (PMID 39047806)
- the compound affects the reaction [[Streptozocin co-treated with [APOE protein affects the susceptibility to Dietary Fats]] affects the expression of LY6C1 mRNA] (PMID 39047806)
- the compound affects the reaction [[Streptozocin co-treated with [APOE protein affects the susceptibility to Dietary Fats]] affects the expression of LY6G mRNA] (PMID 39047806)
- the compound affects the reaction [[Streptozocin co-treated with [APOE protein affects the susceptibility to Dietary Fats]] affects the expression of PCK2 protein] (PMID 39047806)
- the compound affects the reaction [[Streptozocin co-treated with [APOE protein affects the susceptibility to Dietary Fats]] affects the expression of PNPLA2 protein] (PMID 39047806)
- the compound affects the reaction [[Streptozocin co-treated with [APOE protein affects the susceptibility to Dietary Fats]] affects the expression of PPARA mRNA] (PMID 39047806)
- the compound affects the reaction [[Streptozocin co-treated with [APOE protein affects the susceptibility to Dietary Fats]] affects the expression of PPARA protein] (PMID 39047806)
- the compound affects the reaction [[Streptozocin co-treated with [APOE protein affects the susceptibility to Dietary Fats]] affects the expression of SREBF1 mRNA] (PMID 39047806)
- the compound affects the reaction [[Streptozocin co-treated with [APOE protein affects the susceptibility to Dietary Fats]] affects the expression of TGFB1 mRNA] (PMID 39047806)
- the compound affects the reaction [[Streptozocin co-treated with [APOE protein affects the susceptibility to Dietary Fats]] affects the expression of TNF mRNA] (PMID 39047806)
- the compound affects the reaction [[Streptozocin co-treated with [APOE protein affects the susceptibility to Dietary Fats]] affects the phosphorylation of GSK3B protein] (PMID 39047806)
- the compound inhibits the reaction [Plant Extracts results in decreased expression of BCL2L1 protein] (PMID 23993977)
- the compound inhibits the reaction [Plant Extracts results in increased expression of CASP3 protein] (PMID 23993977)
- dorsomorphin inhibits the reaction [the compound inhibits the reaction [Fatty Acids, Nonesterified results in decreased expression of CPT1A protein]] (PMID 39047806)
- IGFBP1 protein affects the reaction [the compound inhibits the reaction [Fatty Acids, Nonesterified results in decreased expression of CPT1A protein]] (PMID 39047806)
- the compound inhibits the reaction [Fatty Acids, Nonesterified results in decreased expression of CPT1A protein] (PMID 39047806)
- the compound inhibits the reaction [Lipopolysaccharides results in increased expression of DDIT3 protein] (PMID 31654708)
- the compound inhibits the reaction [Arsenic Trioxide results in decreased expression of DNM1L protein] (PMID 29867492)
- the compound inhibits the reaction [[sodium arsenite results in increased abundance of Arsenic] which results in increased expression of DUOX1 protein] (PMID 37879473)
- the compound inhibits the reaction [Lipopolysaccharides results in increased phosphorylation of EIF2AK3 protein] (PMID 31654708)
- the compound inhibits the reaction [Lipopolysaccharides results in increased phosphorylation of EIF2S1 protein] (PMID 31654708)
- the compound inhibits the reaction [[sodium arsenite results in increased abundance of Arsenic] which results in increased expression of EPAS1 protein] (PMID 37879473)
- the compound inhibits the reaction [Palmitic Acid results in decreased expression of FTH1 protein] (PMID 39047806)
- the compound inhibits the reaction [[sodium arsenite results in increased abundance of Arsenic] which results in increased expression of FTH1 protein] (PMID 37879473)
- the compound inhibits the reaction [Palmitic Acid results in decreased expression of GPX4 protein] (PMID 39047806)
- the compound inhibits the reaction [[sodium arsenite results in increased abundance of Arsenic] which results in decreased expression of GPX4 protein] (PMID 37879473)
- the compound inhibits the reaction [Plant Extracts results in increased expression of IFNG protein] (PMID 23993977)
- dorsomorphin inhibits the reaction [the compound inhibits the reaction [Fatty Acids, Nonesterified results in decreased expression of IGFBP1 protein]] (PMID 39047806)
- the compound inhibits the reaction [Fatty Acids, Nonesterified results in decreased expression of IGFBP1 protein] (PMID 39047806)
- the compound inhibits the reaction [Lipopolysaccharides results in increased expression of IL6 protein] (PMID 31654708)
- the compound inhibits the reaction [Lipopolysaccharides results in increased secretion of IL6 protein] (PMID 31654708)
- the compound inhibits the reaction [[sodium arsenite results in increased abundance of Arsenic] which results in increased expression of IREB2 protein] (PMID 37879473)
- the compound inhibits the reaction [Lipopolysaccharides results in increased phosphorylation of MAPK8 protein] (PMID 31654708)
- the compound inhibits the reaction [Arsenic Trioxide results in increased expression of MFN1 protein] (PMID 29867492)
- the compound inhibits the reaction [Arsenic Trioxide results in increased expression of MFN2 protein] (PMID 29867492)
- the compound inhibits the reaction [Lipopolysaccharides results in increased expression of MYD88 protein] (PMID 31654708)
- the compound inhibits the reaction [Lipopolysaccharides results in increased expression of NOS2 protein] (PMID 31654708)
- the compound inhibits the reaction [Arsenic Trioxide results in increased expression of OPA1 protein] (PMID 29867492)
- the compound inhibits the reaction [Fatty Acids, Nonesterified results in decreased expression of PPARA protein] (PMID 39047806)
- the compound inhibits the reaction [Arsenic Trioxide results in decreased expression of PPARGC1A protein] (PMID 29867492)
- the compound inhibits the reaction [Fatty Acids, Nonesterified results in decreased expression of PPARGC1A protein] (PMID 39047806)
- the compound inhibits the reaction [Lipopolysaccharides results in increased expression of PTGS2 protein] (PMID 31654708)
- dorsomorphin inhibits the reaction [the compound inhibits the reaction [Fatty Acids, Nonesterified results in decreased expression of SDHB protein]] (PMID 39047806)
- the compound inhibits the reaction [Fatty Acids, Nonesterified results in decreased expression of SDHB protein] (PMID 39047806)
- the compound inhibits the reaction [Plant Extracts results in increased expression of SHC1 mRNA] (PMID 23993977)
- the compound inhibits the reaction [Plant Extracts results in increased expression of SHC1 protein] (PMID 23993977)
- Plant Extracts promotes the reaction [the compound results in increased expression of SIRT1 mRNA] (PMID 23993977)
- Plant Extracts promotes the reaction [the compound results in increased expression of SIRT1 protein] (PMID 23993977)
- the compound promotes the reaction [Plant Extracts results in increased expression of SIRT1 mRNA] (PMID 23993977)
- the compound promotes the reaction [Plant Extracts results in increased expression of SIRT1 protein] (PMID 23993977)
- the compound inhibits the reaction [[sodium arsenite results in increased abundance of Arsenic] which results in decreased expression of SLC40A1 protein] (PMID 37879473)
- the compound inhibits the reaction [Fatty Acids, Nonesterified results in decreased expression of TFAM protein] (PMID 39047806)
- the compound inhibits the reaction [Lipopolysaccharides results in increased expression of TLR4 protein] (PMID 31654708)
- the compound inhibits the reaction [Lipopolysaccharides results in increased expression of TNF protein] (PMID 31654708)
- the compound inhibits the reaction [Lipopolysaccharides results in increased secretion of TNF protein] (PMID 31654708)
- the compound inhibits the reaction [Plant Extracts results in increased expression of TNF protein] (PMID 23993977)

Effects on cell and tissue processes:
- the compound inhibits the reaction [Arsenic Trioxide results in decreased ATP biosynthetic process], in Myocytes, Cardiac (PMID 29867492)
- the compound inhibits the reaction [[Palmitic Acid affects cellular iron ion homeostasis] which results in increased abundance of Iron], in Hepatocytes, Cell Line, Transformed (PMID 39047806)
- the compound inhibits the reaction [[[sodium arsenite results in increased abundance of Arsenic] which affects glutathione metabolic process] which results in decreased abundance of Glutathione], in Tissues (PMID 37879473)
- the compound inhibits the reaction [[[sodium arsenite results in increased abundance of Arsenic] which affects iron ion homeostasis] which results in increased abundance of Iron], in Tissues (PMID 37879473)
- dorsomorphin inhibits the reaction [the compound inhibits the reaction [Fatty Acids, Nonesterified results in increased lipid droplet formation]], in Hepatocytes, Cell Line, Transformed (PMID 39047806)
- IGFBP1 protein affects the reaction [the compound inhibits the reaction [Fatty Acids, Nonesterified results in increased lipid droplet formation]], in Hepatocytes, Cell Line, Transformed (PMID 39047806)
- the compound affects the reaction [[Streptozocin co-treated with [APOE protein affects the susceptibility to Dietary Fats]] affects lipid droplet formation], in Hepatocytes (PMID 39047806)
- the compound inhibits the reaction [Fatty Acids, Nonesterified results in increased lipid droplet formation], in Hepatocytes, Cell Line, Transformed (PMID 39047806)
- the compound inhibits the reaction [Palmitic Acid results in increased lipid oxidation], in Hepatocytes, Cell Line, Transformed (PMID 39047806)
- the compound inhibits the reaction [[[sodium arsenite results in increased abundance of Arsenic] which results in increased lipid oxidation] which results in increased abundance of Malondialdehyde], in Tissues (PMID 37879473)
- the compound affects the reaction [[sodium arsenite results in increased abundance of Arsenic] which affects mitochondrion organization], in Kidney, Mitochondria (PMID 37879473)
- the compound inhibits the reaction [Arsenic Trioxide results in decreased mitochondrion organization], in Myocytes, Cardiac (PMID 29867492)
- the compound inhibits the reaction [Arsenic Trioxide results in increased reactive oxygen species biosynthetic process], in Myocytes, Cardiac, Mitochondria (PMID 29867492)
- the compound inhibits the reaction [[Fatty Acids, Nonesterified results in increased reactive oxygen species metabolic process] which results in increased abundance of Reactive Oxygen Species], in Hepatocytes, Cell Line, Transformed, Mitochondria (PMID 39047806)
- the compound inhibits the reaction [[[sodium arsenite results in increased abundance of Arsenic] which results in increased reactive oxygen species metabolic process] which results in increased abundance of Reactive Oxygen Species], in Kidney (PMID 37879473)
- the compound inhibits the reaction [Arsenic Trioxide affects regulation of mitochondrial membrane potential], in Myocytes, Cardiac (PMID 29867492)
- the compound inhibits the reaction [[sodium arsenite results in increased abundance of Arsenic] which results in decreased superoxide dismutase activity], in Tissues (PMID 37879473)
- the compound affects the reaction [[[Streptozocin co-treated with [APOE protein affects the susceptibility to Dietary Fats]] affects triglyceride metabolic process] which affects the abundance of Triglycerides], in Liver (PMID 39047806)

Compound: salvianolic acid A (MeSH C066201)
